Scutellarin ameliorates pulmonary fibrosis through inhibiting NFKB/NLRP3-mediated epithelial–mesenchymal transition and inflammation
Scutellarin ameliorates pulmonary fibrosis through inhibiting NF-κB/NLRP3-mediated epithelial–mesenchymal transition and inflammation. Ling Peng, et al. Cell Death Dis. 2020 Nov;11(11):978. PMC7666141, F8

Scutellarin suppressed inflammation and EMT in BLM-induced pulmonary fibrosis through NF-κB/NLRP3 signaling pathway.

Possible Homo sapiens genes, matched automatically to the figure's text: NFKB1, NFKB2, REL, RELA, RELB, NLRP3, PYCARD, IL1B, IL18
